Energetic state under normal physiological conditions in human astrocyte
Genome-Scale Reconstruction of the Human Astrocyte Metabolic Network. Cynthia A. Martín-Jiménez, et al. Front Aging Neurosci. 2017;9:23. PMC5303712, F5

Energetic state under normal physiological conditions in human astrocyte. Orange arrows show the active metabolic pathways in the normal physiological astrocyte. The fluxes were calculated for maximizing the glutamate uptake /glutamine release/ ATP synthesis, using the uptake rates given in Table as constraints. Dashed arrows indicate the exchange reactions for metabolic transport across the network boundary. Only key pathway fluxes are represented here for simplicity. All reactions are listed in Additional Files. The abbreviations used for metabolic pathways are: PPP, pentose phosphate pathway and Tyr, tyrosine; AKG, α-ketoglutarate; GLT, glutamate.
